A biochemical reaction

Equation
UDP-2,3-bis(3-hydroxytetradecanoyl)glucosamine + H2O <=> UMP + Lipid X

Compounds
  H2O (C00001, H2O)
  UMP (C00105, C9H13N2O9P)
  UDP-2,3-bis(3-hydroxytetradecanoyl)glucosamine (C04652, C43H77N3O20P2)
  Lipid X (C04824, C34H66NO12P)

Substrate-product pairs
  UMP / UDP-2,3-bis(3-hydroxytetradecanoyl)glucosamine (RC00002)
  UDP-2,3-bis(3-hydroxytetradecanoyl)glucosamine / Lipid X (RC00002)

Pathways
  Lipopolysaccharide biosynthesis (map00540)
  Metabolic pathways (map01100)

Modules
  KDO2-lipid A biosynthesis, Raetz pathway, LpxL-LpxM type (M00060)

The reaction described above: UDP-2,3-bis[(3R)-3-hydroxymyristoyl]-alpha-D-glucosamine 2,3-bis[(3R)-3-hydroxymyristoyl]-beta-D-glucosaminyl 1-phosphate phosphohydrolase
KEGG reaction R04549

Enzymes
  UDP-2,3-diacylglucosamine diphosphatase (EC 3.6.1.54)

Orthologs
  UDP-2,3-diacylglucosamine hydrolase (lpxH, K03269): E. coli lpxH
  UDP-2,3-diacylglucosamine hydrolase (lpxI, K09949)

Cross-references
  RHEA: 25216
